Molecular mechanism of WED‐mediated neutrophil differentiation via TLR2/MEK/ERK pathway activation
Wedelolactone, a Novel TLR2 Agonist, Promotes Neutrophil Differentiation and Ameliorates Neutropenia: A Multi‐Omics Approach to Unravel the Mechanism. Long Wang, et al. Adv Sci (Weinh). 2026 Feb;13(12). PMC12948265, F9

Molecular mechanism of WED‐mediated neutrophil differentiation via TLR2/MEK/ERK pathway activation. The mechanism diagram was created using Figdraw

Automatic matches of the figure's words to Homo sapiens gene names (unchecked): EBP, TLR2, CEBPB
Automatic matches of the figure's words to Mus musculus gene names (unchecked): Ebp, Tlr2, Cebpb
